Methotrexate (part 3 of 5)
Homo sapiens, Comparative Toxicogenomics Database, MeSH D008727

- [Methotrexate analog binds to Lipids] which results in decreased expression of IL1B mRNA (PMID 24065615)
- Methotrexate inhibits the reaction [[IL1B protein results in increased expression of NOS2 protein] which results in increased chemical synthesis of Nitric Oxide] (PMID 16393772)
- Methotrexate results in increased expression of and results in increased secretion of IL1B protein (PMID 25330300)
- parthenolide inhibits the reaction [Methotrexate results in increased expression of IL1B mRNA] (PMID 24444433)
- parthenolide inhibits the reaction [Methotrexate results in increased secretion of IL1B protein] (PMID 24444433)
- SB 203580 inhibits the reaction [Methotrexate results in increased expression of IL1B protein] (PMID 19100307)
- [Methotrexate co-treated with Ionomycin co-treated with Tetradecanoylphorbol Acetate] results in increased expression of IL2 mRNA (PMID 29594315)
- SB 203580 affects the reaction [Methotrexate results in increased expression of IL2 protein] (PMID 19100307)
- [Folic Acid deficiency co-treated with Methotrexate] results in increased expression of IL32 mRNA (PMID 24657277)
- SB 203580 inhibits the reaction [Methotrexate results in decreased expression of IL4 protein] (PMID 19100307)
- [6-bromoindirubin-3'-oxime co-treated with Methotrexate] inhibits the reaction [Lipopolysaccharides results in increased secretion of IL6 protein] (PMID 19727391)
- Leucovorin inhibits the reaction [Methotrexate results in increased expression of IL6 mRNA] (PMID 24444433)
- Methotrexate results in increased expression of and results in increased secretion of IL6 protein (PMID 25330300)
- parthenolide inhibits the reaction [Methotrexate results in increased expression of IL6 mRNA] (PMID 24444433)
- parthenolide inhibits the reaction [Methotrexate results in increased secretion of IL6 protein] (PMID 24444433)
- SB 203580 affects the reaction [Methotrexate results in decreased expression of IL6 protein] (PMID 19100307)
- [Hydroxychloroquine co-treated with Methotrexate co-treated with Sulfasalazine] results in decreased expression of IRF4 mRNA (PMID 28863153)
- IRF6 protein affects the susceptibility to Methotrexate (PMID 16217747)
- ITGA1 mRNA results in increased susceptibility to Methotrexate (PMID 25199881)
- ITGB1BP3 mRNA results in decreased susceptibility to Methotrexate (PMID 25199881)
- [Hydroxychloroquine co-treated with Methotrexate co-treated with Sulfasalazine] results in decreased expression of ITK mRNA (PMID 28863153)
- ITPA gene polymorphism affects the susceptibility to Methotrexate (PMID 16947783, 17530705)
- ITPR1 protein affects the susceptibility to Methotrexate (PMID 16217747)
- [Hydroxychloroquine co-treated with Methotrexate co-treated with Sulfasalazine] results in decreased expression of JCHAIN mRNA (PMID 28863153)
- [Folic Acid deficiency co-treated with Methotrexate] results in increased expression of KBTBD8 mRNA (PMID 24657277)
- KCMF1 protein affects the susceptibility to Methotrexate (PMID 16217747)
- KCNK1 protein affects the susceptibility to Methotrexate (PMID 16217747)
- KDELR1 protein affects the susceptibility to Methotrexate (PMID 16217747)
- KDM6A protein affects the susceptibility to Methotrexate (PMID 16217747)
- [Folic Acid deficiency co-treated with Methotrexate] results in increased expression of KDM7A mRNA (PMID 24657277)
- [Folic Acid deficiency co-treated with Methotrexate] results in decreased expression of KIF11 mRNA (PMID 24657277)
- [Folic Acid deficiency co-treated with Methotrexate] results in decreased expression of KIF14 mRNA (PMID 24657277)
- [Folic Acid deficiency co-treated with Methotrexate] results in decreased expression of KIF15 mRNA (PMID 24657277)
- [Folic Acid deficiency co-treated with Methotrexate] results in decreased expression of KIF18B mRNA (PMID 24657277)
- [Folic Acid deficiency co-treated with Methotrexate] results in decreased expression of KIF20A mRNA (PMID 24657277)
- [Folic Acid deficiency co-treated with Methotrexate] results in decreased expression of KIF4A mRNA (PMID 24657277)
- [Folic Acid deficiency co-treated with Methotrexate] results in decreased expression of KIFC1 mRNA (PMID 24657277)
- KLK6 protein affects the susceptibility to Methotrexate (PMID 16217747)
- KLRC2 protein affects the susceptibility to Methotrexate (PMID 16217747)
- [Folic Acid deficiency co-treated with Methotrexate] results in decreased expression of KNL1 mRNA (PMID 24657277)
- KRAS gene mutant form results in increased susceptibility to Methotrexate (PMID 24688052)
- KRR1 protein affects the susceptibility to Methotrexate (PMID 16217747)
- KRT23 mRNA results in increased susceptibility to Methotrexate (PMID 25199881)
- LAMA2 mRNA results in increased susceptibility to Methotrexate (PMID 25199881)
- LAMC1 protein affects the susceptibility to Methotrexate (PMID 16217747)
- [Hydroxychloroquine co-treated with Methotrexate co-treated with Sulfasalazine] results in decreased expression of LCK mRNA (PMID 28863153)
- LCK protein affects the susceptibility to Methotrexate (PMID 16217747)
- [Folic Acid deficiency co-treated with Methotrexate] results in increased expression of LIF mRNA (PMID 24657277)
- [Folic Acid deficiency co-treated with Methotrexate] results in decreased expression of LMNB1 mRNA (PMID 24657277)
- LPAR1 protein affects the susceptibility to Methotrexate (PMID 16217747)
- LPAR2 protein affects the susceptibility to Methotrexate (PMID 16217747)
- LUM mRNA results in decreased susceptibility to Methotrexate (PMID 25199881)
- MAGEA6 protein affects the susceptibility to Methotrexate (PMID 16217747)
- MAGED1 protein affects the susceptibility to Methotrexate (PMID 16217747)
- [Methotrexate co-treated with theaflavin-3,3'-digallate] results in decreased expression of MAP1LC3B protein (PMID 34350509)
- MAP2K2 protein affects the susceptibility to Methotrexate (PMID 16217747)
- MAP2K6 protein affects the susceptibility to Methotrexate (PMID 16217747)
- MAP7 protein affects the susceptibility to Methotrexate (PMID 16217747)
- SB 203580 inhibits the reaction [Methotrexate results in increased phosphorylation of MAPK14 protein] (PMID 19100307)
- MAPK9 gene mutant form inhibits the reaction [Methotrexate results in increased expression of TP53 protein] (PMID 22183962)
- SB 203580 inhibits the reaction [Methotrexate results in increased expression of MAPKAPK2 protein] (PMID 19100307)
- Leucovorin inhibits the reaction [Methotrexate results in decreased expression of MAT2A mRNA] (PMID 22193356)
- Methotrexate inhibits the reaction [Dexamethasone results in increased expression of MAT2A mRNA] (PMID 22193356)
- MATN2 mRNA results in decreased susceptibility to Methotrexate (PMID 25199881)
- MBD3 protein affects the susceptibility to Methotrexate (PMID 16217747)
- MCF2L protein affects the susceptibility to Methotrexate (PMID 16217747)
- [Folic Acid deficiency co-treated with Methotrexate] results in decreased expression of MCM10 mRNA (PMID 24657277)
- [Folic Acid deficiency co-treated with Methotrexate] results in decreased expression of MCM6 mRNA (PMID 24657277)
- Methotrexate results in increased activity of and results in increased expression of MDM2 protein (PMID 21624110)
- nutlin 3 promotes the reaction [Methotrexate results in increased activity of and results in increased expression of MDM2 protein] (PMID 21624110)
- TP53 affects the reaction [Methotrexate results in increased activity of and results in increased expression of MDM2 protein] (PMID 21624110)
- TP53 affects the reaction [nutlin 3 promotes the reaction [Methotrexate results in increased activity of and results in increased expression of MDM2 protein]] (PMID 21624110)
- MED15 protein affects the susceptibility to Methotrexate (PMID 16217747)
- MED16 protein affects the susceptibility to Methotrexate (PMID 16217747)
- MEGF9 protein affects the susceptibility to Methotrexate (PMID 16217747)
- [Folic Acid deficiency co-treated with Methotrexate] results in decreased expression of MELK mRNA (PMID 24657277)
- MFGE8 protein affects the susceptibility to Methotrexate (PMID 16217747)
- [Folic Acid deficiency co-treated with Methotrexate] results in increased expression of MFSD2 mRNA (PMID 24657277)
- [Antirheumatic Agents co-treated with Methotrexate] results in decreased expression of MICOS13 mRNA (PMID 16817978)
- [Hydroxychloroquine co-treated with Methotrexate co-treated with Sulfasalazine] results in decreased expression of MMP1 mRNA (PMID 28863153)
- [Antirheumatic Agents co-treated with Methotrexate] results in decreased expression of MMP3 protein (PMID 23146660)
- [Antirheumatic Agents co-treated with Methotrexate] results in decreased expression of MMP9 mRNA (PMID 23146660)
- [Antirheumatic Agents co-treated with Methotrexate] results in decreased expression of MMP9 protein (PMID 23146660)
- [Folic Acid deficiency co-treated with Methotrexate] results in decreased expression of MNS1 mRNA (PMID 24657277)
- MPHOSPH6 protein affects the susceptibility to Methotrexate (PMID 16217747)
- [Antirheumatic Agents co-treated with Methotrexate] results in decreased expression of MRPL22 mRNA (PMID 16817978)
- [Hydroxychloroquine co-treated with Methotrexate co-treated with Sulfasalazine] results in decreased expression of MS4A1 mRNA (PMID 28863153)
- MSLN protein affects the susceptibility to Methotrexate (PMID 16217747)
- MTHFD1 gene polymorphism affects the susceptibility to Methotrexate (PMID 17530705)
- MTHFR gene polymorphism affects the abundance of Methotrexate (PMID 24241962)
- MTHFR gene polymorphism affects the metabolism of Methotrexate (PMID 15753437)
- MTHFR gene polymorphism affects the susceptibility to Methotrexate (PMID 19821069, 21064136, 22104130)
- MTHFR gene SNP affects the susceptibility to Methotrexate (PMID 17488658, 18381794)
- MTHFR gene SNP results in decreased metabolism of Methotrexate (PMID 19391036)
- MTHFR mRNA results in decreased susceptibility to Methotrexate (PMID 19426680)
- MTHFR polymorphism results in increased susceptibility to Methotrexate (PMID 21887680)
- MTHFR protein affects the susceptibility to Methotrexate (PMID 17502830)
- 5,6,7,8-tetrahydrofolic acid inhibits the reaction [Methotrexate results in decreased expression of MTR protein] (PMID 16598758)
- MTR gene polymorphism affects the metabolism of Methotrexate (PMID 15753437)
- MTR mRNA results in decreased susceptibility to Methotrexate (PMID 19426680)
- [Thymidine co-treated with Hypoxanthine co-treated with 5,6,7,8-tetrahydrofolic acid] inhibits the reaction [Methotrexate results in decreased expression of MTR protein] (PMID 16598758)
- [Thymidine co-treated with Hypoxanthine] inhibits the reaction [Methotrexate results in decreased expression of MTR protein] (PMID 16598758)
- [Folic Acid deficiency co-treated with Methotrexate] results in increased expression of MXD1 mRNA (PMID 24657277)
- MXD1 mRNA affects the susceptibility to Methotrexate (PMID 22753658)
- [Folic Acid deficiency co-treated with Methotrexate] results in increased expression of MYH16 mRNA (PMID 24657277)
- MYO1E protein affects the susceptibility to Methotrexate (PMID 16217747)
- MYO6 protein affects the susceptibility to Methotrexate (PMID 16217747)
- NAMPT protein affects the susceptibility to Methotrexate (PMID 27166432)
- [Folic Acid deficiency co-treated with Methotrexate] results in decreased expression of NCAPG2 mRNA (PMID 24657277)
- [Folic Acid deficiency co-treated with Methotrexate] results in decreased expression of NCAPH mRNA (PMID 24657277)
- [Folic Acid deficiency co-treated with Methotrexate] results in decreased expression of NDC80 mRNA (PMID 24657277)
- NDUFS8 protein affects the susceptibility to Methotrexate (PMID 16217747)
- NECTIN2 protein affects the susceptibility to Methotrexate (PMID 16217747)
- [Folic Acid deficiency co-treated with Methotrexate] results in increased expression of NECTIN4 mRNA (PMID 24657277)
- [Folic Acid deficiency co-treated with Methotrexate] results in decreased expression of NEIL3 mRNA (PMID 24657277)
- NFE2L1 protein affects the susceptibility to Methotrexate (PMID 16217747)
- [Folic Acid deficiency co-treated with Methotrexate] results in increased expression of NFKB2 mRNA (PMID 24657277)
- NFKB2 protein affects the susceptibility to Methotrexate (PMID 16217747)
- [Folic Acid deficiency co-treated with Methotrexate] results in increased expression of NIPAL4 mRNA (PMID 24657277)
- NOS3 gene SNP affects the susceptibility to Methotrexate (PMID 16013960)
- NPM1 protein results in decreased susceptibility to Methotrexate (PMID 24736981)
- [Folic Acid deficiency co-treated with Methotrexate] results in increased expression of NR1D1 mRNA (PMID 24657277)
- NRAS gene mutant form results in increased susceptibility to Methotrexate (PMID 24688052)
- [Folic Acid deficiency co-treated with Methotrexate] results in increased expression of NUAK2 mRNA (PMID 24657277)
- [Folic Acid deficiency co-treated with Methotrexate] results in decreased expression of NUF2 mRNA (PMID 24657277)
- NUP88 protein affects the susceptibility to Methotrexate (PMID 16217747)
- [Folic Acid deficiency co-treated with Methotrexate] results in decreased expression of NUSAP1 mRNA (PMID 24657277)
- [Folic Acid deficiency co-treated with Methotrexate] results in decreased expression of OIP5 mRNA (PMID 24657277)
- P4HB protein affects the susceptibility to Methotrexate (PMID 16217747)
- PAPOLA protein affects the susceptibility to Methotrexate (PMID 16217747)
- [Folic Acid deficiency co-treated with Methotrexate] results in decreased expression of PARPBP mRNA (PMID 24657277)
- [Folic Acid deficiency co-treated with Methotrexate] results in decreased expression of PBK mRNA (PMID 24657277)
- [Folic Acid deficiency co-treated with Methotrexate] results in decreased expression of PCLAF mRNA (PMID 24657277)
- PDK1 protein affects the susceptibility to Methotrexate (PMID 16217747)
- PDLIM7 protein affects the susceptibility to Methotrexate (PMID 16217747)
- PER2 protein affects the susceptibility to Methotrexate (PMID 16217747)
- PEX11A protein affects the susceptibility to Methotrexate (PMID 16217747)
- PFAS gene mutant form affects the susceptibility to Methotrexate (PMID 19426680)
- Methotrexate binds to and results in decreased activity of PGR protein (PMID 25752796)
- PHACTR2 protein affects the susceptibility to Methotrexate (PMID 16217747)
- PHF10 protein affects the susceptibility to Methotrexate (PMID 16217747)
- PI3 protein affects the susceptibility to Methotrexate (PMID 16217747)
- PIK3C2B protein affects the susceptibility to Methotrexate (PMID 16217747)
- PIN1 protein affects the susceptibility to Methotrexate (PMID 16217747)
- Methotrexate inhibits the reaction [Lipopolysaccharides results in increased expression of PLA1A mRNA] (PMID 20573295)
- PLD3 protein affects the susceptibility to Methotrexate (PMID 16217747)
- [Folic Acid deficiency co-treated with Methotrexate] results in decreased expression of PLK1 mRNA (PMID 24657277)
- PLPP1 protein affects the susceptibility to Methotrexate (PMID 16217747)
- PNMA2 protein affects the susceptibility to Methotrexate (PMID 16217747)
- [Folic Acid deficiency co-treated with Methotrexate] results in decreased expression of POGLUT3 mRNA (PMID 24657277)
- [Folic Acid deficiency co-treated with Methotrexate] results in decreased expression of POLE2 mRNA (PMID 24657277)
- POLR1H protein results in decreased susceptibility to Methotrexate (PMID 16609701)
- POSTN mRNA results in decreased susceptibility to Methotrexate (PMID 25199881)
- PPID protein affects the susceptibility to Methotrexate (PMID 16217747)
- [Folic Acid deficiency co-treated with Methotrexate] results in increased expression of PPP1R15A mRNA (PMID 24657277)
- PPP2R5C protein affects the susceptibility to Methotrexate (PMID 16217747)
- PPP3CA protein affects the susceptibility to Methotrexate (PMID 16217747)
- PPRC1 protein affects the susceptibility to Methotrexate (PMID 16217747)
- [Folic Acid deficiency co-treated with Methotrexate] results in decreased expression of PRC1 mRNA (PMID 24657277)
- [Hydroxychloroquine co-treated with Methotrexate co-treated with Sulfasalazine] results in decreased expression of PRDM1 mRNA (PMID 28863153)
- PRDX2 protein results in decreased susceptibility to Methotrexate (PMID 23911960)
- PRELID3B protein affects the susceptibility to Methotrexate (PMID 16217747)
- [Folic Acid deficiency co-treated with Methotrexate] results in decreased expression of PRIM1 mRNA (PMID 24657277)
- PRKAA1 mutant form inhibits the reaction [Methotrexate results in increased expression of SOD2 mRNA] (PMID 25575725)
- PRKAA1 mutant form inhibits the reaction [Methotrexate results in increased expression of SOD2 protein] (PMID 25575725)
- PRKAA2 mutant form inhibits the reaction [Methotrexate results in increased expression of SOD2 mRNA] (PMID 25575725)
- PRKAA2 mutant form inhibits the reaction [Methotrexate results in increased expression of SOD2 protein] (PMID 25575725)
- PRKCA mRNA results in decreased susceptibility to Methotrexate (PMID 18694510)
- PRKCD mRNA affects the susceptibility to Methotrexate (PMID 22753658)
- [Folic Acid deficiency co-treated with Methotrexate] results in decreased expression of PRR11 mRNA (PMID 24657277)
- PSAP protein affects the susceptibility to Methotrexate (PMID 16217747)
- [Antirheumatic Agents co-treated with Methotrexate] results in decreased expression of PSMB9 mRNA (PMID 16817978)
- PTOV1 protein affects the susceptibility to Methotrexate (PMID 16217747)
- PTPRG protein affects the susceptibility to Methotrexate (PMID 16217747)
- PUDP protein affects the susceptibility to Methotrexate (PMID 16217747)
- RAB11FIP2 protein affects the susceptibility to Methotrexate (PMID 16217747)
- RAB1A protein affects the susceptibility to Methotrexate (PMID 16217747)
- [Hydroxychloroquine co-treated with Methotrexate co-treated with Sulfasalazine] results in decreased expression of RASGRP1 mRNA (PMID 28863153)
- [Antirheumatic Agents co-treated with Methotrexate] results in decreased expression of RASGRP3 mRNA (PMID 16817978)
- RB1 gene affects the susceptibility to Methotrexate (PMID 14679136)
- RB1 protein affects the susceptibility to Methotrexate (PMID 12972956)
- RB1 protein results in increased susceptibility to Methotrexate (PMID 14534726)
- RBMS1 protein affects the susceptibility to Methotrexate (PMID 16217747)
- [Folic Acid deficiency co-treated with Methotrexate] results in decreased expression of RFC4 mRNA (PMID 24657277)
- RPL23A protein affects the susceptibility to Methotrexate (PMID 16217747)
- [Folic Acid deficiency co-treated with Methotrexate] results in decreased expression of RRM2 mRNA (PMID 24657277)
- [Folic Acid deficiency co-treated with Methotrexate] results in increased expression of RRP12 mRNA (PMID 24657277)
- RUNX2 mRNA results in decreased susceptibility to Methotrexate (PMID 20008919)
- S100A4 protein results in decreased susceptibility to Methotrexate (PMID 20515499)
- S100P protein affects the susceptibility to Methotrexate (PMID 16217747)
- [Folic Acid deficiency co-treated with Methotrexate] results in increased expression of SAT1 mRNA (PMID 24657277)
- [Hydroxychloroquine co-treated with Methotrexate co-treated with Sulfasalazine] results in decreased expression of SDC1 mRNA (PMID 28863153)
- SDF4 protein affects the susceptibility to Methotrexate (PMID 16217747)
- SEMG1 protein affects the susceptibility to Methotrexate (PMID 16217747)
- Folic Acid inhibits the reaction [Methotrexate results in increased expression of SERPINE1 mRNA] (PMID 31170432)
- [Folic Acid deficiency co-treated with Methotrexate] results in increased expression of SERTAD1 mRNA (PMID 24657277)
- [Folic Acid deficiency co-treated with Methotrexate] results in increased expression of SESN2 mRNA (PMID 24657277)
- SF3B1 protein affects the susceptibility to Methotrexate (PMID 16217747)
- SGCE protein affects the susceptibility to Methotrexate (PMID 16217747)
- [Folic Acid deficiency co-treated with Methotrexate] results in decreased expression of SGO2 mRNA (PMID 24657277)
- [Folic Acid deficiency co-treated with Methotrexate] results in increased expression of SH2D2A mRNA (PMID 24657277)
- SH3BGRL3 protein affects the susceptibility to Methotrexate (PMID 16217747)
- SH3GLB2 protein affects the susceptibility to Methotrexate (PMID 16217747)
- [Folic Acid deficiency co-treated with Methotrexate] results in decreased expression of SHCBP1 mRNA (PMID 24657277)
- SHMT1 gene polymorphism affects the susceptibility to Methotrexate (PMID 21064136)
- [Folic Acid deficiency co-treated with Methotrexate] results in decreased expression of SIM1 mRNA (PMID 24657277)
- [Folic Acid deficiency co-treated with Methotrexate] results in decreased expression of SKA3 mRNA (PMID 24657277)
- SKAP1 protein affects the susceptibility to Methotrexate (PMID 16217747)
- [Folic Acid deficiency co-treated with Methotrexate] results in decreased expression of SKP2 mRNA (PMID 24657277)
- [Hydroxychloroquine co-treated with Methotrexate co-treated with Sulfasalazine] results in decreased expression of SLAMF7 mRNA (PMID 28863153)
- Leucovorin inhibits the reaction [SLC19A1 protein results in increased transport of Methotrexate] (PMID 21879757)
- lometrexol inhibits the reaction [SLC19A1 protein results in increased transport of Methotrexate] (PMID 21879757)
- [Methotrexate results in decreased activity of SLC19A1 protein] which results in decreased uptake of Folic Acid (PMID 17034785)
- [Methotrexate results in decreased expression of SLC19A1 protein] which results in decreased import of and results in decreased susceptibility to Methotrexate (PMID 25078587)
- N-((5-((2-amino-4-oxo-4,7-dihydro-3H-pyrrolo(2,3-d)pyrimidin-6-yl)propyl)thiophen-2-yl)carbonyl)glutamic acid affects the reaction [SLC19A1 protein results in increased transport of Methotrexate] (PMID 21879757)
- Pemetrexed inhibits the reaction [SLC19A1 protein results in increased transport of Methotrexate] (PMID 21879757)
- raltitrexed inhibits the reaction [SLC19A1 protein results in increased transport of Methotrexate] (PMID 21879757)
- SLC19A1 3' UTR polymorphism affects the transport of Methotrexate (PMID 24927955)
- SLC19A1 exon mutant form results in decreased susceptibility to Methotrexate (PMID 16505119)
- SLC19A1 gene SNP affects the susceptibility to and affects the abundance of Methotrexate (PMID 17325736)
- SLC19A1 gene SNP affects the susceptibility to Methotrexate (PMID 17410198, 22859359, 22971639)
- SLC19A1 gene SNP results in increased susceptibility to Methotrexate (PMID 25124723)
- SLC19A1 mRNA results in increased susceptibility to Methotrexate (PMID 19426680)
- SLC19A1 protein affects the susceptibility to Methotrexate (PMID 14679136)
- SLC19A1 protein results in increased susceptibility to Methotrexate (PMID 11509559)
- SLC19A1 protein results in increased transport of Methotrexate (PMID 11509559, 21879757)
- Resveratrol inhibits the reaction [SLC22A6 protein results in increased uptake of Methotrexate] (PMID 27377006)
- rhein metabolite inhibits the reaction [SLC22A6 protein results in increased uptake of Methotrexate] (PMID 28890383)
- SLC22A6 protein results in increased susceptibility to Methotrexate (PMID 27377006)
- SLC22A6 protein results in increased uptake of Methotrexate (PMID 16098483, 27377006, 28890383)
- SLC22A7 protein results in increased uptake of Methotrexate (PMID 15901346)
- Resveratrol inhibits the reaction [SLC22A8 protein results in increased uptake of Methotrexate] (PMID 27377006)
- rhein metabolite inhibits the reaction [SLC22A8 protein results in increased uptake of Methotrexate] (PMID 28890383)
- SLC22A8 protein affects the transport of Methotrexate (PMID 11306713)
- SLC22A8 protein results in increased susceptibility to Methotrexate (PMID 27377006)
- SLC22A8 protein results in increased uptake of Methotrexate (PMID 16098483, 27377006, 28890383)
- SLC26A2 protein affects the susceptibility to Methotrexate (PMID 16217747)
- SLC27A2 protein affects the susceptibility to Methotrexate (PMID 16217747)
- Methotrexate inhibits the reaction [SLC46A1 protein results in increased transport of Folic Acid] (PMID 17475902)
- N-((5-((2-amino-4-oxo-4,7-dihydro-3H-pyrrolo(2,3-d)pyrimidin-6-yl)propyl)thiophen-2-yl)carbonyl)glutamic acid inhibits the reaction [SLC46A1 protein results in increased uptake of Methotrexate] (PMID 21879757)
- Pemetrexed inhibits the reaction [SLC46A1 protein results in increased uptake of Methotrexate] (PMID 21879757)
- SLC46A1 gene SNP results in increased susceptibility to Methotrexate (PMID 25124723)
- SLC46A1 protein results in increased susceptibility to Methotrexate (PMID 21879757)
- SLC46A1 protein results in increased transport of Methotrexate (PMID 17475902, 19762432)
- SLC46A1 protein results in increased uptake of Methotrexate (PMID 21879757)
- Sulfasalazine inhibits the reaction [SLC46A1 protein results in increased transport of Methotrexate] (PMID 17475902)
- SLC52A2 protein affects the susceptibility to Methotrexate (PMID 16217747)
- Methotrexate inhibits the reaction [SLCO1A2 mRNA results in increased import of estrone sulfate] (PMID 16702441)
- SLCO1A2 gene polymorphism affects the susceptibility to Methotrexate (PMID 16702441)
- SLCO1A2 mRNA results in increased import of Methotrexate (PMID 16702441)
- SLCO1A2 polymorphism affects the susceptibility to Methotrexate (PMID 32304147)
- SLCO1B1 gene SNP affects the abundance of Methotrexate (PMID 24712521)
- SLCO1B1 gene SNP affects the susceptibility to Methotrexate (PMID 21387541)
- SLCO1B1 gene SNP results in increased susceptibility to Methotrexate (PMID 25124723)
- Methotrexate inhibits the reaction [SLCO2B1 protein results in increased uptake of Cascade Blue] (PMID 30863990)
- [Folic Acid deficiency co-treated with Methotrexate] results in increased expression of SNHG12 mRNA (PMID 24657277)
- dorsomorphin inhibits the reaction [Methotrexate results in increased expression of SOD2 mRNA] (PMID 25575725)
- SOD2 protein polymorphism affects the reaction [Methotrexate affects the expression of SOD2 mRNA] (PMID 25330300, 25330300)
- SOD2 protein polymorphism affects the susceptibility to Methotrexate (PMID 25330300)
- [Antirheumatic Agents co-treated with Methotrexate] results in decreased expression of SORBS3 mRNA (PMID 16817978)
- [Folic Acid deficiency co-treated with Methotrexate] results in decreased expression of SPAG5 mRNA (PMID 24657277)
- SPART protein affects the susceptibility to Methotrexate (PMID 16217747)
- [Folic Acid deficiency co-treated with Methotrexate] results in decreased expression of SPC24 mRNA (PMID 24657277)
- [Folic Acid deficiency co-treated with Methotrexate] results in decreased expression of SPC25 mRNA (PMID 24657277)
- [Methotrexate co-treated with theaflavin-3,3'-digallate] results in decreased expression of SQSTM1 protein (PMID 34350509)
- Methotrexate inhibits the reaction [Oncostatin M results in increased expression of STAT3 mRNA] (PMID 34953855)
- SUCLG2 protein affects the susceptibility to Methotrexate (PMID 16217747)
- Folic Acid inhibits the reaction [Methotrexate results in increased expression of and results in increased activity of SULT1A1 protein] (PMID 15986412)
- Folic Acid inhibits the reaction [Methotrexate results in increased expression of SULT1A1 mRNA] (PMID 15986412)
- Methotrexate results in increased expression of and results in increased activity of SULT1A1 protein (PMID 15986412)
- Folic Acid inhibits the reaction [Methotrexate results in increased expression of and results in increased activity of SULT1E1 protein] (PMID 15986412)
- Methotrexate results in increased expression of and results in increased activity of SULT1E1 protein (PMID 15986412)
- Folic Acid inhibits the reaction [Methotrexate results in increased expression of and results in increased activity of SULT2A1 protein] (PMID 15986412)
- Folic Acid inhibits the reaction [Methotrexate results in increased expression of SULT2A1 mRNA] (PMID 15986412)
- Methotrexate results in increased expression of and results in increased activity of SULT2A1 protein (PMID 15986412)
- [Folic Acid deficiency co-treated with Methotrexate] results in decreased expression of TACC3 mRNA (PMID 24657277)
- TCF12 protein affects the susceptibility to Methotrexate (PMID 16217747)
- TCN2 gene polymorphism affects the metabolism of Methotrexate (PMID 15753437)
